Curated chemical-gene interactions, Comparative Toxicogenomics Database
Organism: Pampus argenteus

The compound affects the activity of protein:
- SCD (PMID 31738477)

The compound affects the expression of mRNA:
- SCD (PMID 31738477)

Compound: Cadmium (MeSH D002104)
